MetaCyc pathway: L-cysteine degradation II

3 reactions in ModelSEED biochemistry, ordered through shared intermediates.

1. rxn44493 | unnamed reaction | NH3 + Pyruvate => H2O + 2-iminopropanoate
2. rxn41492 | unnamed reaction | Dehydroalanine <=> 2-iminopropanoate | dG'0 0.0 +/- 0.0 kcal/mol (eQuilibrator)
3. rxn47875 | unnamed reaction | L-Cysteine <=> H+ + H2S + Dehydroalanine

Classes: L-cysteine Degradation; Proteinogenic Amino Acid Degradation; Amino Acid Degradation; Degradation/Utilization/Assimilation